Gene cluster studied by experiment.
Organism: Blautia parvula NBRC 113351
Genome: NZ_CP084061.1, 2698236-2712112
Loci: LC508_RS12670-LC508_RS12715 (LC508_12670-LC508_12715)
Evidence: thin layer chromatography, HPAEC-PAD, recombinant protein expression, in vitro assimilation
PMID: 39500763

Genes in order:

LC508_RS12670, 1-978 (-): transcription factor, LacI,DBD-SUPERFAMILY + 0036955
LC508_RS12675, 1287-2642 (-): transporter, TC 2.A.2.3.3
LC508_RS12680, 2791-3699 (-): alpha/beta hydrolase
LC508_RS12685, 3943-6417 (-): CAZyme, GH39
LC508_RS12690, 6523-7881 (-): CAZyme, GH91
LC508_RS12695, 7941-9425 (-): CAZyme, GH32
LC508_RS12700, 9444-10274 (-): transporter, TC 3.A.1.1.25
LC508_RS12705, 10300-11184 (-): transporter, TC 3.A.1.1.25
LC508_RS12710, 11303-12529 (-): signal transduction protein, SBP_bac_1
LC508_RS12715, 12897-13877 (+): transcription factor, LacI,DBD-SUPERFAMILY + 0036955

Name of this entry: fructo-disaccharide degradation locus of Blautia parvula NBRC 113351 (PUL0752).